Organism: Staphylococcus carnosus (strain TM300)

Member: Elongation factor P, gene efp (Sca_1152), UniProt B9DNQ4
  Location: Cytoplasm
  Function: Involved in peptide bond synthesis. Stimulates efficient translation and peptide-bond synthesis on native or reconstituted 70S ribosomes in vitro. Probably functions indirectly by altering the affinity of the ribosome for aminoacyl-tRNA, thus increasing their reactivity as acceptors for peptidyl transferase.
  Evidence for the pathway: by sequence model

Pathway: polypeptide chain elongation (protein biosynthesis) in Staphylococcus carnosus (strain TM300).
